Acetyl-CoA biosynthesis in Enterococcus faecalis (strain ATCC 700802 / V583)

Class: Metabolic intermediate biosynthesis

Sub-pathway: acetyl-CoA from acetate
Step 1 of 2: Acetate kinase, gene ackA (EF_1983), UniProt Q833H0, EC 2.7.2.1
  acetate + ATP = acetyl phosphate + ADP [RHEA:11352]
  Cofactors: Mg(2+), Mn(2+)
  Location: Cytoplasm
  Function: Catalyzes the formation of acetyl phosphate from acetate and ATP. Can also catalyze the reverse reaction.
  Evidence for the pathway: by sequence model
